MNXR204910: reaction in the MetaNetX namespace

Reaction: PMF [side 1] + beta-D-glucosamine [side 1] = PMF [side 2] + beta-D-glucosamine [side 2]
Mass and charge balanced. Transport between compartments.

The same reaction in each source database:
- VMH GAMt2r: h [extracellular] + D-Glucosamine [extracellular] => h [cytosol] + D-Glucosamine [cytosol]
- VMH GAMt2rpp: h [periplasm] + D-Glucosamine [periplasm] => h [cytosol] + D-Glucosamine [cytosol]
